Curated chemical-gene interactions, Comparative Toxicogenomics Database
Organism: Rattus norvegicus

Interactions in context:
- the compound inhibits the reaction [CACNA1E protein results in increased transport of Barium] (PMID 10627594, 11179973)

Effects on cell and tissue processes:
- the compound inhibits the reaction [[4-Aminopyridine co-treated with Calcium Chloride] results in increased glutamate secretion], in Cerebral Cortex, Synaptosomes (PMID 33621091)
- typhaneoside promotes the reaction [the compound inhibits the reaction [[4-Aminopyridine co-treated with Calcium Chloride] results in increased glutamate secretion]], in Cerebral Cortex, Synaptosomes (PMID 33621091)

Compound: SNX 482 (MeSH C115521)
